desferrioxamine E biosynthetic gene cluster from Streptomyces sp. ID38640 (MIBiG BGC0001478)

Organism: Streptomyces sp. ID38640 (NCBI taxon 1265399)
Biosynthetic class: other
Locus: MG459167.1
Annotation: completeness complete, quality questionable.

Compounds
- desferrioxamine E: C27H48N6O9, 600.3483 Da; SMILES C1CCNC(=O)CCC(=O)N(CCCCCNC(=O)CCC(=O)N(CCCCCNC(=O)CCC(=O)N(CC1)O)O)O; bioactivity: antioxidant, cytotoxic, inhibitor, siderophore; structure evidence: Mass spectrometry; database ids pubchem:161532

Genes, in cluster order
- AVV61969.1: DesA. role: scaffold biosynthesis; domains IucA_IucC
- AVV61970.1: DesB. role: scaffold biosynthesis
- AVV61971.1: DesC. role: scaffold biosynthesis
- AVV61972.1: DesD. role: scaffold biosynthesis; domain order Beta_elim_lyase

References: doi:10.1016/j.chembiol.2018.02.008